MNXR157863: reaction in the MetaNetX namespace

Reaction: CO2 + succinate + acetate + H2O = glycolate
Not balanced or not checked.
Compounds:
- CO2 (MNXM13; chebi:16526), CO2, charge 0, SMILES O=C=O
- succinate (MNXM25; chebi:30031), C4H4O4, charge -2, SMILES O=C([O-])CCC(=O)[O-]
- acetate (MNXM26; chebi:30089), C2H3O2, charge -1, SMILES CC(=O)[O-]
- H2O (WATER; mnx:WATER), H2O, charge 0, SMILES [H]O[H]
- glycolate (MNXM222; chebi:29805), C2H3O3, charge -1, SMILES O=C([O-])CO

The same reaction in each source database:
- BiGG GLYFEM: Acetate + CO2 CO2 + H2O H2O + Succinate = Glycolate C2H3O3 + H+
